Reaction: (S)-2-hydroxymethylglutarate (MNXM1368739) = 2-methyleneglutarate (MNXM1796) + H2O (WATER)
Mass and charge balanced.

The same reaction in each source database:
- KEGG: (S)-2-(Hydroxymethyl)glutarate <=> 2-Methyleneglutarate + H2O
- MetaCyc: (S)-2-hydroxymethylglutarate => 2-methyleneglutarate + H2O
- Rhea: (S)-2-hydroxymethylglutarate = 2-methyleneglutarate + H2O
- ModelSEED: (S)-2-(Hydroxymethyl)glutarate = H2O + 2-Methyleneglutarate

Names: R07986

Source identifiers: KEGG R07986, MetaCyc RXN-7640, Rhea 27582, ModelSEED rxn07776
MetaNetX MNXR111569
